Kinetic measurements of one enzymatic reaction
Caenorhabditis elegans: carbonyl reductase (NADPH) (EC 1.1.1.184), dhrs-4 (G5EGA6). Source: Bioinformatic and biochemical characterization of DCXR and DHRS2/4 from Caenorhabditis elegans (PMID 21300042).
  forward direction
Cavia porcellus: L-xylulose reductase (EC 1.1.1.10), DCXR (Q920N9). Source: Molecular characterization of mammalian dicarbonyl/L-xylulose reductase and its localization in kidney (PMID 11882650).
  forward direction; tissue liver; recombinant; pH 7, 25 °C; kcat/Km(2,3-Hexanedione) 8.3e+04 M^-1 s^-1, Km(2,3-Hexanedione) 0.00011 M, kcat 9.1 s^-1
  forward direction; tissue liver; recombinant; pH 7, 25 °C; Km(2,3-Hexanedione) 0.00018 M
Homo sapiens: L-xylulose reductase (EC 1.1.1.10), DCXR (Q7Z4W1). Source: Molecular characterization of mammalian dicarbonyl/L-xylulose reductase and its localization in kidney (PMID 11882650).
  forward direction; tissue kidney; recombinant; pH 7, 25 °C; kcat 1.7 s^-1, Km(2,3-Hexanedione) 2.6e-05 M, kcat/Km(2,3-Hexanedione) 6.5e+04 M^-1 s^-1
Mesocricetus auratus: L-xylulose reductase (EC 1.1.1.10), DCXR (Q91XV4). Source: Molecular characterization of mammalian dicarbonyl/L-xylulose reductase and its localization in kidney (PMID 11882650).
  forward direction; tissue liver; recombinant; pH 7, 25 °C; Km(2,3-Hexanedione) 8.2e-05 M, kcat 22 s^-1, kcat/Km(2,3-Hexanedione) 2.68e+05 M^-1 s^-1
  forward direction; tissue liver; recombinant; pH 7, 25 °C; Km(2,3-Hexanedione) 9.1e-05 M
Mus musculus: L-xylulose reductase (EC 1.1.1.10), Dcxr (Q91X52). Source: Molecular characterization of mammalian dicarbonyl/L-xylulose reductase and its localization in kidney (PMID 11882650).
  forward direction; tissue kidney; recombinant; pH 7, 25 °C; kcat/Km(2,3-Hexanedione) 8e+04 M^-1 s^-1, Km(2,3-Hexanedione) 0.00025 M, kcat 20 s^-1
Mus musculus: 3alpha-hydroxysteroid dehydrogenase (B-specific) (EC 1.1.1.50). Source: Purification and characterization of NADP+-dependent 3 alpha-hydroxysteroid dehydrogenase from mouse liver cytosol (PMID 3170514).
  forward direction; tissue liver; rate law Michaelis-Menten; pH 7, 25 °C; Vmax 1.817e-05 mol s^-1 g^-1, concentration(NADPH) 7.5e-05 M, Vmax/Km(2,3-Hexanedione) 0.0865 katal M^-1 g^-1, Km(2,3-Hexanedione) 0.00021 M
Rattus norvegicus: L-xylulose reductase (EC 1.1.1.10), Dcxr (Q920P0). Source: Molecular characterization of mammalian dicarbonyl/L-xylulose reductase and its localization in kidney (PMID 11882650).
  forward direction; tissue kidney; recombinant; pH 7, 25 °C; kcat/Km(2,3-Hexanedione) 7.7e+04 M^-1 s^-1, Km(2,3-Hexanedione) 0.00013 M, kcat 10 s^-1

Reaction: H+ + NADPH + 2,3-Hexanedione <-> NADP+ + 3-Hydroxyhexan-2-one (SABIO-RK)